Senp3 (MGI:MGI:2158736)
GO-CAM causal activity model. Organism: Mus musculus.

Annotated activities:
- Senp3 has cysteine-type deubiquitinase activity [PMID 11029585]
- Senp3 acts causally upstream of or within protein metabolic process [PMID 11029585]
- Senp3 has protein binding [PMID 11029585]
Other statements:
- Senp3 (located in nucleolus) [PMID 11029585]